Type: complex
Organism: Homo sapiens

Targets:
1. [this complex] up-regulates Vesicle_transport (phenotype) (indirect). PMID 29381698

Regulator: AP-5 Adaptor complex
Identifier: SIGNOR-C592
Members: AP5Z1, AP5B1, AP5M1, AP5S1